Bacillus subtilis 168: enzymatic reactions outside pathways, EC 6.1

Source: BsubCyc

Reactions:
- poly(ribitol phosphate) + D-alanine + ATP => H+ + O-D-alanyl-poly(ribitol phosphate) + diphosphate + AMP (EC 6.1.1.13; 6.1.1.13-RXN)
   enzyme: D-alanine:D-alanyl-carrier protein ligase, encoded by dltA (BSU38500)
- H+ + tRNAsec + L-serine + ATP => an L-seryl-[tRNAsec] + diphosphate + AMP (EC 6.1.1.11; RXN0-2161)
   enzyme: seryl-tRNA synthetase, encoded by serS (BSU00130)
